RHEA:20844: pyruvate carboxylase

Enzyme classification: EC 6.4.1.1, pyruvate carboxylase
Equation: hydrogencarbonate + pyruvate + ATP = oxaloacetate + ADP + phosphate + H(+)
Left side:
- hydrogencarbonate: CHEBI:17544; formula CHO3, charge -1; SMILES O=C([O-])O
- pyruvate: CHEBI:15361; formula C3H3O3, charge -1; SMILES CC(=O)C(=O)[O-]
- ATP [ATP(4−)]: CHEBI:30616; formula C10H12N5O13P3, charge -4; SMILES Nc1ncnc2c1ncn2[C@@H]1O[C@H](COP(=O)([O-])OP(=O)([O-])OP(=O)([O-])[O-])[C@@H](O)[C@H]1O
Right side:
- oxaloacetate [oxaloacetate(2−)]: CHEBI:16452; formula C4H2O5, charge -2; SMILES O=C([O-])CC(=O)C(=O)[O-]
- ADP [ADP(3−)]: CHEBI:456216; formula C10H12N5O10P2, charge -3; SMILES Nc1ncnc2c1ncn2[C@@H]1O[C@H](COP(=O)([O-])OP(=O)([O-])[O-])[C@@H](O)[C@H]1O
- phosphate [hydrogenphosphate]: CHEBI:43474; formula HO4P, charge -2; SMILES O=P([O-])([O-])O
- H(+) [hydron]: CHEBI:15378; formula H, charge 1; SMILES [H+]
Reaction SMILES (left to right): O=C([O-])O.CC(=O)C(=O)[O-].NC1=NC=NC2=C1N=CN2[C@@H]1O[C@H](COP(=O)([O-])OP(=O)([O-])OP(=O)([O-])[O-])[C@@H](O)[C@H]1O>>O=C([O-])CC(=O)C(=O)[O-].NC1=NC=NC2=C1N=CN2[C@@H]1O[C@H](COP(=O)([O-])OP(=O)([O-])[O-])[C@@H](O)[C@H]1O.O=P([O-])([O-])O.[H+]
Status: approved, chemically balanced.
Gene Ontology function: GO:0004736 pyruvate carboxylase activity
Cross-references: M-CSA M0223; MetaCyc PYRUVATE-CARBOXYLASE-RXN; Reactome R-HSA-70501.9; KEGG R00344

Enzymes curated in Swiss-Prot (20 proteins, 17 organisms):
- Bacillus subtilis (strain 168): pyc, Pyruvate carboxylase (Q9KWU4; experimental; PMID:35130724, PMID:4146915)
- Homo sapiens (Human): PC, Pyruvate carboxylase, mitochondrial (P11498; physiological direction left-to-right; experimental; PMID:9585002)
- Staphylococcus aureus (strain Mu50 / ATCC 700699): pycA, Pyruvate carboxylase (A0A0H3JRU9; experimental; PMID:19523900, PMID:23286247)
- Archaeoglobus fulgidus (strain ATCC 49558 / DSM 4304 / JCM 9628 / NBRC 100126 / VC-16): pycA, Pyruvate carboxylase subunit A (O30019)
- Aspergillus niger: pyc, Pyruvate carboxylase (Q9HES8)
- Aspergillus terreus: pyc, Pyruvate carboxylase (O93918)
- Aspergillus terreus (strain NIH 2624 / FGSC A1156): pyc, Pyruvate carboxylase (Q0CLK1)
- Bos taurus (Bovine): PC, Pyruvate carboxylase, mitochondrial (Q29RK2; physiological direction left-to-right; by similarity)
- Caenorhabditis elegans: pyc-1, Pyruvate carboxylase 1 (O17732; curator inference)
- Komagataella pastoris (Yeast) (Pichia pastoris): PYC1, Pyruvate carboxylase (P78992)
- Methanocaldococcus jannaschii (strain ATCC 43067 / DSM 2661 / JAL-1 / JCM 10045 / NBRC 100440) (Methanococcus jannaschii): pycA, Pyruvate carboxylase subunit A (Q58626); pycB, Pyruvate carboxylase subunit B (Q58628)
- Methanothermobacter thermautotrophicus (strain ATCC 29096 / DSM 1053 / JCM 10044 / NBRC 100330 / Delta H) (Methanobacterium thermoautotrophicum): pycB, Pyruvate carboxylase subunit B (O27179); pycA, Pyruvate carboxylase subunit A (O27939)
- Mus musculus (Mouse): Pc, Pyruvate carboxylase, mitochondrial (Q05920; physiological direction left-to-right; curator inference; PMID:23438705)
- Pichia angusta (Yeast) (Hansenula polymorpha): PYC, Pyruvate carboxylase (Q8X1T3)
- Rattus norvegicus (Rat): Pc, Pyruvate carboxylase, mitochondrial (P52873; physiological direction left-to-right; by similarity)
- Saccharomyces cerevisiae (strain ATCC 204508 / S288c) (Baker's yeast): PYC1, Pyruvate carboxylase 1 (P11154); PYC2, Pyruvate carboxylase 2 (P32327)
- Schizosaccharomyces pombe (strain 972 / ATCC 24843) (Fission yeast): pyr1, Pyruvate carboxylase (Q9UUE1)

Literature: PMID:649667, PMID:7780827, PMID:18272421, PMID:18613815, PMID:19341298
